Text mining of the figure suggests these Homo sapiens genes: MFAP1, IRS4, AKT3, AKT2, IRS1, NLRP3, PRKACA, AKT1, IL18, PRKACB, PRKAR2A, PRKAR2B, IRS2, PRKAR1A, PRKAR1B, PRKACG, PDE3B

Caption: The proposed working pathway for ginsenoside Rg5 action in hypoxic adipose tissue. Saturated fatty acid PA induces hypoxia with ER stress in adipose tissue, and then increases succinate formation. Succinate promotes IL-1β production through NLRP3 inflammasome activation, and then induces cAMP/PKA signaling by inactivation of PDE3B, leading to lipolysis. PA also decreases AMP concentration, and then increases cAMP accumulation. The release of FFAs increases cytosolic DAG, PKC translocation, ceramide accumulation and inhibits insulin-mediated Akt phosphorylation, thus leading to insulin resistance in muscle. Rg5 inhibits lipolysis by suppression of succinate accumulation in hypoxic adipocytes and thus prevents insulin resistance in muscle.
Paper: Ginsenoside Rg5 Inhibits Succinate-Associated Lipolysis in Adipose Tissue and Prevents Muscle Insulin Resistance. Na Xiao, et al. Front Pharmacol. 2017;8:43. PMC5306250, Figure 10
Pathway figure: Proposed working pathway for ginsenoside Rg5 action in hypoxic adipose tissue
